Relations of Homo sapiens KIR2DS3 in Comparative Toxicogenomics Database, through Pathway Commons
Pathway Commons computed the links between genes from records about chemicals. Many just mean that two genes share a chemical or a treatment in the cited papers.

KIR2DS3 is affected by CGP 52608 [PMID 28238834]; bortezomib [PMID 20977926].
KIR2DS3 is in a complex with RORA.